Relations of Homo sapiens PCDH19 in Comparative Toxicogenomics Database, through Pathway Commons
This database curates links between chemicals and genes. Its gene-to-gene pairs are inferred by rule, often only because both genes are linked to the same chemical, so the cited papers may not show a direct effect.

PCDH19 has its expression controlled by NOG [PMID 27188386].
PCDH19 has its state changed by ADRA1A [PMID 18469813, 20030735]; ADRA1B [PMID 18469813, 20030735]; ADRA1D [PMID 18469813, 20030735]; ADRA2A [PMID 18469813, 20030735]; ADRA2B [PMID 18469813, 20030735]; ADRA2C [PMID 18469813, 20030735]; AGT [PMID 18331727, 18469813]; AKT1 [PMID 16094411, 18469813]; ATP2B1 [PMID 16452157, 18469813]; ATP2B4 [PMID 16452157, 18469813]; BDKRB1 [PMID 18469813]; BDKRB2 [PMID 15363968, 17571167, 18054572, 18469813]; C5 [PMID 18469813, 19284563, 19346296]; CASR [PMID 17041782, 18469813, 19781536, 21562303]; CAV3 [PMID 18469813, 21294223]; CCL11 [PMID 10984371, 18469813]; CCL13 [PMID 10984371, 18469813]; CCL2 [PMID 10984371, 16771778, 18469813]; CCL5 [PMID 10984371, 18469813]; CCL7 [PMID 10984371, 18469813]; CCR10 [PMID 12055238, 18469813]; CCR4 [PMID 12055238, 18469813]; CCR8 [PMID 12055238, 18469813]; CCR9 [PMID 12055238, 18469813]; CD28 [PMID 14607919, 18469813].
PCDH19 has its state changed by CHRM1 [PMID 12456425, 18469813]; CHRNA7 [PMID 18469813, 21051662, 21715663]; CHRNB2 [PMID 18469813, 21715663]; CXCL10 [PMID 18469813, 25833952]; CXCL12 [PMID 10984371, 11872090, 18469813]; CXCL2 [PMID 18469813, 25833952]; CXCL5 [PMID 18469813, 25833952]; CXCL8 [PMID 10984371, 11298490, 15748943, 18469813, 25435355, 28238931]; CXCL9 [PMID 12517959, 18469813, 25833952]; CXCR1 [PMID 11298490, 12055238, 18469813]; CXCR2 [PMID 11298490, 18469813, 25833952]; CXCR3 [PMID 12055238, 12517959, 18469813, 25833952]; CXCR4 [PMID 12055238, 18469813]; CXCR5 [PMID 12055238, 18469813]; CYP2E1 [PMID 18469813, 19028543]; CYSLTR1 [PMID 8014876, 9934474, 10391245, 10462554, 10509933, 11093801 and 6 more]; CYSLTR2 [PMID 11093801, 18469813]; EDN1 [PMID 18469813, 19429182]; EGF [PMID 11527950, 18469813]; F2 [PMID 2125206, 18469813, 22244921]; F2RL1 [PMID 16793902, 17571167, 18469813]; F2RL3 [PMID 16702038, 18469813]; GPBAR1 [PMID 18469813, 23022524]; HCAR3 [PMID 18469813, 19237584]; HRH1 [PMID 2419744, 11238657, 18469813, 19443731, 32061592].
PCDH19 has its state changed by HRH4 [PMID 11181941, 17507084, 18469813]; HSPA1A [PMID 25435355, 31730894]; IFNG [PMID 18469813, 23747339, 26609140]; IL1B [PMID 18469813, 23747339]; ITPR1 [PMID 17241155, 18469813]; KCNN4 [PMID 14985237, 18469813]; KDR [PMID 18469813]; KNG1 [PMID 10535458, 15363968, 18054572, 18469813]; OR1D2 [PMID 18469813, 21454470]; P2RX3 [PMID 12694404, 18469813]; P2RX7 [PMID 18469813]; P2RY1 [PMID 12694404, 18469813]; P2RY2 [PMID 18469813]; P2RY4 [PMID 12694404, 18469813]; PAFAH1B1 [PMID 15001556, 18469813]; PDGFB [PMID 18469813, 19576918]; PKD1 [PMID 15001556, 18469813]; PKD2 [PMID 15001556, 18469813]; PLA2G1B [PMID 15528384, 18469813]; PON2 [PMID 16141008, 18469813]; PRKCE [PMID 16793902, 18469813]; PRKD1 [PMID 15471852, 18469813]; PTGDR2 [PMID 16256979, 18469813]; PTGIR [PMID 18469813]; PTH [PMID 16094769, 18469813].
PCDH19 has its state changed by RYR1 [PMID 16372898, 18469813, 18719443, 19191329]; SCT [PMID 1220513, 18469813]; SPHK1 [PMID 18469813]; STIM1 [PMID 18439569, 18469813]; TGFA [PMID 9263032, 11527950, 18469813]; TGFB1 [PMID 15703175, 18469813]; TNF [PMID 18469813, 18704935, 23747339, 26609140]; TRPA1 [PMID 17314320, 17684094, 18469813, 19507004]; TRPC1 [PMID 18469813, 24953315]; TRPC6 [PMID 11535132, 14551041, 18469813, 21562303]; TRPM2 [PMID 18469813, 22036725]; TRPM7 [PMID 18469813, 19515901]; TRPV1 [PMID 11606325, 16597917, 17332266, 17508023, 18469813, 19602228]; TRPV2 [PMID 18469813]; TRPV4 [PMID 18355916, 18469813]; TRPV5 [PMID 18469813, 23747339]; TRPV6 [PMID 17292493, 18469813, 19996302, 21146870, 30170189]; VEGFA [PMID 14551041, 18469813, 30524369].
PCDH19 is affected by 17beta-estradiol [PMID 21185374]; 4,4'-sulfonyldiphenol [PMID 31601247]; 5-aza-2'-deoxycytidine [PMID 17891453]; Arsenic Trioxide [PMID 20458559]; CGP 52608 [PMID 28238834]; Ca ++; aflatoxin B1 [PMID 27153756]; all-trans-retinoic acid [PMID 21934132]; benzo[a]pyrene [PMID 25435355, 27901495]; butanal [PMID 26079696]; dorsomorphin [PMID 27188386]; methylmercury chloride [PMID 23179753, 27188386]; nickel atom [PMID 25583101]; niclosamide [PMID 36318118]; silicon dioxide [PMID 25895662]; sunitinib [PMID 31533062]; trichostatin A [PMID 17891453, 24935251, 26272509, 27188386]; tris(2-butoxyethyl) phosphate [PMID 29024780]; urethane [PMID 28818685]; valproic acid [PMID 17963808, 23179753, 24383497, 24935251, 25979313, 26272509 and 3 more].
PCDH19 is in a complex with RORA.